Organism: Danio rerio

Ligands in cell-cell communication lists:
1. sema3d (Semaphorin-3D): listed by ConnectomeDB2025; PMID 15456815

Receptor: nrp2a